# ZNF569 (zinc finger protein 569)

Organism: Homo sapiens
Source: CollecTRI2
Regulator class: DNA-binding transcription factor
Content: signed links from curated resources and from text mining of abstracts (ExTRI2); counts in brackets are statements of an increase or a decrease

Activated targets (1):
- RAP1A (RAP1A, member of RAS oncogene family): ExTRI2; PMID 17139254

Repressed targets (2):
- ADH1C (alcohol dehydrogenase 1C (class I), gamma polypeptide): ExTRI2; PMID 17139254
- ADH1A (alcohol dehydrogenase 1A (class I), alpha polypeptide): ExTRI2 (0 up, 2 down); PMID 17139254
